fangchinoline
Homo sapiens, Comparative Toxicogenomics Database, MeSH C060802

Fangchinoline results in increased expression of protein:
- ATF4, DDIT3, HSPA5 (PMID 28754437)
- SQSTM1 (PMID 37689368)

Fangchinoline results in increased cleavage of protein:
- CASP3, CASP8, PARP1 (PMID 28754437)

Fangchinoline results in decreased expression of protein:
- BIRC5 (PMID 28754437)
- CTSD (PMID 37689368)

Fangchinoline results in increased lipidation of protein:
- MAP1LC3A, MAP1LC3B (PMID 37689368)

Fangchinoline results in decreased expression of mRNA:
- BIRC5 (PMID 28754437)

Interactions in context:
- Acetylcysteine inhibits the reaction [fangchinoline results in increased expression of ATF4 protein] (PMID 28754437)
- Acetylcysteine inhibits the reaction [fangchinoline results in increased expression of DDIT3 protein] (PMID 28754437)
- Acetylcysteine inhibits the reaction [fangchinoline results in increased expression of HSPA5 protein] (PMID 28754437)
- [fangchinoline co-treated with Cisplatin] results in increased phosphorylation of MAPK8 protein (PMID 37689368)

Effects on cell and tissue processes:
- fangchinoline results in increased apoptotic process, in Pancreas, Cell Line, Tumor (PMID 28754437)
- fangchinoline results in decreased cell population proliferation, in Pancreas, Cell Line, Tumor (PMID 28754437)
- NR4A1 protein inhibits the reaction [fangchinoline results in decreased cell population proliferation], in Pancreas, Cell Line, Tumor (PMID 28754437)
- fangchinoline affects lysosomal lumen acidification, in Lung, Cell Line, Tumor (PMID 37689368)
- fangchinoline results in increased negative regulation of autophagy, in Lung, Cell Line, Tumor (PMID 37689368)
- Acetylcysteine inhibits the reaction [[fangchinoline co-treated with Cisplatin] results in increased negative regulation of cell population proliferation], in Lung, Cell Line, Tumor (PMID 37689368)
- fangchinoline promotes the reaction [Cisplatin results in increased negative regulation of cell population proliferation], in Lung, Cell Line, Tumor (PMID 37689368)
- fangchinoline promotes the reaction [Paclitaxel results in increased negative regulation of cell population proliferation], in Lung, Cell Line, Tumor (PMID 37689368)
- fangchinoline promotes the reaction [Cisplatin results in increased positive regulation of apoptotic process], in Lung, Cell Line, Tumor (PMID 37689368)
- [Paclitaxel co-treated with fangchinoline] results in increased positive regulation of apoptotic process, in Lung, Cell Line, Tumor (PMID 37689368)
- fangchinoline results in increased positive regulation of autophagosome assembly, in Lung, Cell Line, Tumor (PMID 37689368)
- [Cisplatin co-treated with fangchinoline] results in increased positive regulation of reactive oxygen species biosynthetic process, in Lung, Cell Line, Tumor (PMID 37689368)
- [Paclitaxel co-treated with fangchinoline] results in increased positive regulation of reactive oxygen species biosynthetic process, in Lung, Cell Line, Tumor (PMID 37689368)
- fangchinoline results in increased reactive oxygen species biosynthetic process, in Pancreas, Cell Line, Tumor (PMID 28754437)
- NR4A1 protein inhibits the reaction [fangchinoline results in decreased reactive oxygen species biosynthetic process], in Pancreas, Cell Line, Tumor (PMID 28754437)
